Relations of Homo sapiens ATP5F1E in Comparative Toxicogenomics Database, through Pathway Commons
Gene-to-gene relations here were derived automatically, often by joining two papers through a shared chemical. They need not mean that one gene acts on the other.

ATP5F1E has its expression controlled by PSME4 [PMID 32368861].
ATP5F1E has its state changed by AQP7 [PMID 11972053, 32406909]; AQP9 [PMID 11972053, 19341753, 32406909]; AS3MT [PMID 28537708, 32406909]; CTSL [PMID 23968587, 32406909]; CYP2A6 [PMID 23825647]; GSTO1 [PMID 16930657, 32406909]; PNP [PMID 12928150, 19248796, 32406909]; SLCO1B1 [PMID 16479312, 32406909].
ATP5F1E is affected by 17beta-estradiol [PMID 23019147]; Bisphenol B [PMID 34186270]; CGP 52608 [PMID 28238834]; Lactic Acid [PMID 30851411]; Nicotine [PMID 23825647]; acetylsalicylic acid [PMID 15928584]; acrylamide [PMID 32763439]; aristolochic acid A [PMID 33212167]; arsenite(3-) [PMID 32406909]; atrazine [PMID 22378314]; benzo[a]pyrene [PMID 27901495]; bisphenol A [PMID 25181051, 30903817, 33376534, 34186270]; butanal [PMID 26079696]; chloropicrin [PMID 26352163]; copper(II) sulfate [PMID 20599845]; dicrotophos [PMID 28302478]; disodium selenite [PMID 18175754]; diuron [PMID 21551480, 35967413]; doxorubicin [PMID 29803840]; genistein [PMID 16705744]; hydralazine [PMID 17183730]; lipopolysaccharide [PMID 31059760]; methyl methanesulfonate [PMID 23649840]; paracetamol [PMID 25704631, 26690555, 31059760, 33387578]; perfluorohexanesulfonic acid [PMID 25812627].
ATP5F1E is affected by perfluorooctane-1-sulfonic acid [PMID 25812627]; perfluorooctanoic acid [PMID 25812627]; perfluoroundecanoic acid [PMID 32653021]; rotenone [PMID 18191903, 29955902]; sunitinib [PMID 31533062]; thimerosal [PMID 27188386]; valproic acid [PMID 17183730, 23179753, 25979313, 27188386, 29154799]; vorinostat [PMID 27188386].
ATP5F1E is in a complex with G3BP1; RORA.